Set1p and Set2p Histone Methyltransferases bind RNA
GO-CAM causal activity model. Organism: Saccharomyces cerevisiae S288C.

Activities:
1. RNA binding, enabled by SET1 [direct assay: PMID 28483910]

2. RNA binding, enabled by SET2 [direct assay: PMID 28483910]

Gene products: SET1, SET2